Podophyllotoxin
organism not stated, Comparative Toxicogenomics Database, MeSH D011034

Effects on cell and tissue processes:
- Podophyllotoxin results in increased tubulin binding (PMID 21916509)
